dZTP (cpd39458) in ModelSEED biochemistry

formula C10H14N6O12P3, charge -3; SMILES Nc1nc(N)c2ncn([C@H]3C[C@H](O)[C@@H](COP(=O)([O-])OP(=O)([O-])OP(=O)([O-])O)O3)c2n1; InChIKey JFVJZFMWJVSZNC-KVQBGUIXSA-K

Synonyms: 2-amino-2'-deoxyadenosine 5'-triphosphate; 9-[2'-deoxy-beta-D-ribofuranosyl]-2,6-diaminopurine 5'-triphosphate

MetaCyc CPD-24555; ChEBI 172931

Formed in:
- ATP + dZDP <=> ADP + dZTP (rxn56365)
Consumed in:
- DNA(N) + dZTP <=> PPi + DNA(n)-Z (rxn56381)